Pathway: 7-cyano-7-deazaguanine biosynthesis
Organism: Frankia casuarinae (strain DSM 45818 / CECT 9043 / HFP020203 / CcI3)

Class: Purine metabolism

Member: 7-cyano-7-deazaguanine synthase, gene queC (Francci3_3379), UniProt Q2J7K8, EC 6.3.4.20
  7-carboxy-7-carbaguanine + NH4(+) + 2 ATP => 7-cyano-7-carbaguanine + 2 AMP + 2 diphosphate + 2 H(+) [RHEA:27982]
  7-carboxy-7-carbaguanine + ATP + H(+) => 7-carboxyadenylyl-7-carbaguanine + diphosphate [RHEA:85175]
  7-carboxyadenylyl-7-carbaguanine + NH4(+) => 7-amido-7-carbaguanine + AMP + 2 H(+) [RHEA:85179]
  7-amido-7-carbaguanine + ATP => 7-iminomethyladenylyl-7-carbaguanine + diphosphate [RHEA:85183]
  7-iminomethyladenylyl-7-carbaguanine => 7-cyano-7-carbaguanine + AMP + H(+) [RHEA:85187]
  Cofactors: Zn(2+)
  Evidence for the pathway: by sequence model
